Curated chemical-gene interactions, Comparative Toxicogenomics Database
Organism: Gallus gallus

The compound results in increased expression of mRNA:
- ATG5, ATG7, NCOA4, PRKAA1, PTGS2, ULK1 (PMID 37201840)

The compound results in decreased expression of mRNA:
- FTH1, MTOR, SLC7A11, SQSTM1 (PMID 37201840)

The compound results in increased expression of protein:
- ATG5, ATG7, PTGS2 (PMID 37201840)

The compound results in decreased expression of protein:
- GPX4, SQSTM1 (PMID 37201840)

The compound results in decreased activity of protein:
- ACHE (PMID 18443843)

The compound results in increased activity of protein:
- GPT (PMID 37201840)

The compound results in increased lipidation of protein:
- MAP1LC3B (PMID 37201840)

The compound results in decreased phosphorylation of protein:
- MTOR (PMID 37201840)

The compound results in increased phosphorylation of protein:
- ULK1 (PMID 37201840)

Interactions in context:
- [Endosulfan co-treated with the compound] results in decreased activity of ACHE protein (PMID 18443843)
- Chloroquine inhibits the reaction [the compound results in increased expression of ATG5 protein] (PMID 37201840)
- Chloroquine inhibits the reaction [the compound results in increased expression of ATG7 protein] (PMID 37201840)
- [Arsanilic Acid results in increased abundance of the compound] which results in decreased activity of CAT protein (PMID 33518152)
- [Arsanilic Acid results in increased abundance of the compound] which results in decreased expression of CAT mRNA (PMID 33518152)
- [Endosulfan co-treated with the compound] results in decreased activity of CAT protein (PMID 18443843)
- [Arsanilic Acid results in increased abundance of the compound] which results in increased expression of GPT protein (PMID 33518152)
- [Arsanilic Acid results in increased abundance of the compound] which results in decreased expression of GPX1 mRNA (PMID 33518152)
- Chloroquine inhibits the reaction [the compound results in decreased expression of GPX4 protein] (PMID 37201840)
- Deferoxamine inhibits the reaction [the compound results in decreased expression of GPX4 protein] (PMID 37201840)
- ferrostatin-1 inhibits the reaction [the compound results in decreased expression of GPX4 protein] (PMID 37201840)
- [Arsanilic Acid results in increased abundance of the compound] which results in decreased activity of GSR protein (PMID 33518152)
- Chloroquine promotes the reaction [the compound results in increased lipidation of MAP1LC3B protein] (PMID 37201840)
- [Arsanilic Acid results in increased abundance of the compound] which results in decreased expression of NFE2L2 mRNA (PMID 33518152)
- Chloroquine inhibits the reaction [the compound results in increased expression of PTGS2 protein] (PMID 37201840)
- Deferoxamine inhibits the reaction [the compound results in increased expression of PTGS2 protein] (PMID 37201840)
- ferrostatin-1 inhibits the reaction [the compound results in increased expression of PTGS2 protein] (PMID 37201840)
- [Arsanilic Acid results in increased abundance of the compound] which results in decreased expression of SOD1 mRNA (PMID 33518152)
- [Arsanilic Acid results in increased abundance of the compound] which results in decreased expression of SOD2 mRNA (PMID 33518152)
- Chloroquine inhibits the reaction [the compound results in decreased expression of SQSTM1 protein] (PMID 37201840)

Effects on cell and tissue processes:
- the compound promotes the reaction [Chloroquine results in increased autophagosome], in Liver, Cell Line, Tumor (PMID 37201840)
- the compound results in increased autophagosome, in Liver (PMID 37201840)
- the compound results in increased autophagosome, in Liver, Cell Line, Tumor (PMID 37201840)
- Chloroquine promotes the reaction [the compound results in increased autophagosome], in Liver, Cell Line, Tumor (PMID 37201840)
- the compound affects cellular iron ion homeostasis, in Liver, Cell Line, Tumor (PMID 37201840)
- [the compound affects cellular iron ion homeostasis] which results in increased abundance of Iron, in Liver, Cell Line, Tumor, Intracellular Space (PMID 37201840)
- Chloroquine inhibits the reaction [[the compound affects cellular iron ion homeostasis] which results in increased abundance of Iron], in Liver, Cell Line, Tumor, Intracellular Space (PMID 37201840)
- Deferoxamine inhibits the reaction [[the compound affects cellular iron ion homeostasis] which results in increased abundance of Iron], in Liver, Cell Line, Tumor, Intracellular Space (PMID 37201840)
- ferrostatin-1 inhibits the reaction [[the compound affects cellular iron ion homeostasis] which results in increased abundance of Iron], in Liver, Cell Line, Tumor, Intracellular Space (PMID 37201840)
- the compound results in decreased cellular metabolic process, in Liver, Cell Line, Tumor (PMID 37201840)
- Chloroquine inhibits the reaction [the compound results in decreased cellular metabolic process], in Liver, Cell Line, Tumor (PMID 37201840)
- Deferoxamine inhibits the reaction [the compound results in decreased cellular metabolic process], in Liver, Cell Line, Tumor (PMID 37201840)
- ferrostatin-1 inhibits the reaction [the compound results in decreased cellular metabolic process], in Liver, Cell Line, Tumor (PMID 37201840)
- the compound results in increased detection of oxidative stress, in Liver (PMID 37201840)
- [the compound results in increased detection of oxidative stress] which results in decreased abundance of Glutathione, in Liver (PMID 37201840)
- [the compound results in increased detection of oxidative stress] which results in decreased superoxide dismutase activity, in Liver (PMID 37201840)
- [the compound results in increased detection of oxidative stress] which results in increased abundance of Malondialdehyde, in Liver (PMID 37201840)
- [Arsanilic Acid results in increased abundance of the compound] which affects eggshell formation, in Ovum (PMID 33518152)
- [[the compound affects iron ion homeostasis] which results in increased abundance of Iron] which results in increased ferroptosis, in Liver (PMID 37201840)
- [[the compound affects iron ion homeostasis] which results in increased abundance of Iron] which results in increased ferroptosis, in Serum (PMID 37201840)
- [Arsanilic Acid results in increased abundance of the compound] which affects glutathione metabolic process, in Liver (PMID 33518152)
- [Arsanilic Acid results in increased abundance of the compound] which affects glutathione metabolic process, in Kidney (PMID 33518152)
- [[Arsanilic Acid results in increased abundance of the compound] which affects glutathione metabolic process] which results in decreased abundance of Glutathione, in Liver (PMID 33518152)
- [[Arsanilic Acid results in increased abundance of the compound] which affects glutathione metabolic process] which results in decreased abundance of Glutathione, in Kidney (PMID 33518152)
- [Arsanilic Acid results in increased abundance of the compound] which results in decreased glutathione peroxidase activity, in Liver (PMID 33518152)
- [Arsanilic Acid results in increased abundance of the compound] which results in decreased glutathione peroxidase activity, in Kidney (PMID 33518152)
- the compound affects iron ion homeostasis, in Liver (PMID 37201840)
- the compound affects iron ion homeostasis, in Serum (PMID 37201840)
- [the compound affects iron ion homeostasis] which results in increased abundance of Iron, in Liver (PMID 37201840)
- [the compound affects iron ion homeostasis] which results in increased abundance of Iron, in Serum (PMID 37201840)
- the compound results in increased L-alanine:2-oxoglutarate aminotransferase activity, in Serum (PMID 37201840)
- [the compound results in increased L-alanine:2-oxoglutarate aminotransferase activity] which results in increased activity of GPT protein, in Serum (PMID 37201840)
- the compound results in increased L-aspartate:2-oxoglutarate aminotransferase activity, in Serum (PMID 37201840)
- [Arsanilic Acid results in increased abundance of the compound] which affects lipid catabolic process, in Liver (PMID 33518152)
- [Arsanilic Acid results in increased abundance of the compound] which affects lipid catabolic process, in Kidney (PMID 33518152)
- [[Arsanilic Acid results in increased abundance of the compound] which affects lipid catabolic process] which results in increased abundance of Malondialdehyde, in Liver (PMID 33518152)
- [[Arsanilic Acid results in increased abundance of the compound] which affects lipid catabolic process] which results in increased abundance of Malondialdehyde, in Kidney (PMID 33518152)
- the compound results in increased lipid oxidation, in Liver, Cell Line, Tumor (PMID 37201840)
- [the compound results in increased lipid oxidation] which results in increased abundance of Malondialdehyde, in Liver, Cell Line, Tumor (PMID 37201840)
- Chloroquine inhibits the reaction [[the compound results in increased lipid oxidation] which results in increased abundance of Malondialdehyde], in Liver, Cell Line, Tumor (PMID 37201840)
- Deferoxamine inhibits the reaction [[the compound results in increased lipid oxidation] which results in increased abundance of Malondialdehyde], in Liver, Cell Line, Tumor (PMID 37201840)
- ferrostatin-1 inhibits the reaction [[the compound results in increased lipid oxidation] which results in increased abundance of Malondialdehyde], in Liver, Cell Line, Tumor (PMID 37201840)
- [the compound affects regulation of mitochondrial membrane potential] which results in increased mitochondrial depolarization, in Liver, Cell Line, Tumor, Mitochondria (PMID 37201840)
- the compound results in increased mitochondrial depolarization, in Liver, Cell Line, Tumor, Mitochondria (PMID 37201840)
- the compound results in decreased mitochondrion organization, in Liver (PMID 37201840)
- the compound results in decreased mitochondrion organization, in Liver, Cell Line, Tumor, Mitochondria (PMID 37201840)
- [Arsanilic Acid results in increased abundance of the compound] which results in decreased oviposition (PMID 33518152)
- the compound results in increased reactive oxygen species metabolic process, in Liver, Cell Line, Tumor, Intracellular Space (PMID 37201840)
- [the compound results in increased reactive oxygen species metabolic process] which results in increased abundance of Reactive Oxygen Species, in Liver, Cell Line, Tumor, Intracellular Space (PMID 37201840)
- the compound affects regulation of mitochondrial membrane potential, in Liver, Cell Line, Tumor, Mitochondria (PMID 37201840)
- [Arsanilic Acid results in increased abundance of the compound] which results in decreased superoxide dismutase activity, in Liver (PMID 33518152)
- [Arsanilic Acid results in increased abundance of the compound] which results in decreased superoxide dismutase activity, in Kidney (PMID 33518152)
- the compound results in decreased superoxide dismutase activity, in Liver (PMID 37201840)
- [Arsanilic Acid results in increased abundance of the compound] which affects urate metabolic process, in Serum (PMID 33518152)
- [[Arsanilic Acid results in increased abundance of the compound] which affects urate metabolic process] which results in increased abundance of Uric Acid, in Serum (PMID 33518152)
- the compound results in decreased wound healing, spreading of cells, in Liver, Cell Line, Tumor (PMID 37201840)

Compound: Arsenic (MeSH D001151)
